Pathway figure: Study on the mechanism of magnesium calcium alloys/mineralized collagen composites mediating macrophage polarization to promote bone repair
Paper: Study on the mechanism of magnesium calcium alloys/mineralized collagen composites mediating macrophage polarization to promote bone repair. Xiaojing Nie, et al. Heliyon. 2024 May 15;10(9). PMC11070863, F15
Possible Homo sapiens genes, matched automatically to the figure's text: TNFSF11, IGKV2-26, PTK2, MAPK3, MAPK1, SPP1, RUNX2, BGLAP, ALPP, ATHS, SLPI, CCL27, ATRNL1, PDLIM3, NAT10, ASRGL1

Caption: Mg–Ca/nHAC biomaterials are beneficial for promoting osteogenic differentiation by promoting the integrin α2β1-FAK-ERK1/2 signaling pathway or inhibiting the osteoclast RANK signaling pathway
